N,N'-p-xylene-bis-((2,2'-hydroxyiminomethyl)pyridinium) dibromide
Homo sapiens, Comparative Toxicogenomics Database, MeSH C558050

Interactions in context:
- N,N'-p-xylene-bis-((2,2'-hydroxyiminomethyl)pyridinium) dibromide inhibits the reaction [Sarin results in decreased activity of ACHE protein] (PMID 20688148)
